iEC1372_W3110: Arginine and proline metabolism
Organism: Escherichia coli str. K-12 substr. W3110
46 reactions and 41 genes.
The model file names no subsystems; reactions are grouped by the subsystem or pathway that their identifiers have in BiGG, VMH, KEGG or MetaCyc, so a group may be only a fragment of its pathway.

1. Acetylornithine deacetylase (ACODA), EC 3.5.1.16, 3.5.1.14
   N2-Acetyl-L-ornithine + H2O -> Acetate + Ornithine  (cytosol)
   Genes: Y7U_RS17245

2. Ornithine carbamoyltransferase (OCBT), EC 2.1.3.3
   Carbamoyl phosphate + Ornithine <-> L-Citrulline + H+ + Phosphate  (cytosol)
   Genes: Y7U_RS22115 or Y7U_RS01410

3. Argininosuccinate synthase (ARGSS), EC 6.3.4.5
   L-Aspartate + ATP + L-Citrulline -> AMP + N(omega)-(L-Arginino)succinate + H+ + Diphosphate  (cytosol)
   Genes: Y7U_RS16435

4. Argininosuccinate lyase (ARGSL), EC 4.3.2.1
   N(omega)-(L-Arginino)succinate <-> L-Arginine + Fumarate  (cytosol)
   Genes: Y7U_RS17230

5. Arginine succinyltransferase (AST), EC 2.3.1.109
   L-Arginine + Succinyl-CoA -> CoA + H+ + N2-Succinyl-L-arginine  (cytosol)
   Genes: Y7U_RS09155

6. Succinylarginine dihydrolase (SADH), EC 3.5.3.23
   2 H2O + 2 H+ + N2-Succinyl-L-arginine -> CO2 + 2 Ammonium + N2-Succinyl-L-ornithine  (cytosol)
   Genes: Y7U_RS09145

7. Succinylornithine transaminase (SOTA), EC 2.6.1.81
   2-Oxoglutarate + N2-Succinyl-L-ornithine -> L-Glutamate + N2-Succinyl-L-glutamate 5-semialdehyde  (cytosol)
   Genes: Y7U_RS09160

8. N-acetylglutamate synthase (ACGS), EC 2.3.1.1
   Acetyl-CoA + L-Glutamate -> N-Acetyl-L-glutamate + CoA + H+  (cytosol)
   Genes: Y7U_RS14640

9. Acetylglutamate kinase (ACGK), EC 2.7.2.8
   N-Acetyl-L-glutamate + ATP -> N-Acetyl-L-glutamyl 5-phosphate + ADP  (cytosol)
   Genes: Y7U_RS17235

10. N-acetyl-g-glutamyl-phosphate reductase (AGPR), EC 1.2.1.38
   N-Acetyl-L-glutamate 5-semialdehyde + NADP+ + Phosphate <-> N-Acetyl-L-glutamyl 5-phosphate + H+ + NADPH  (cytosol)
   Genes: Y7U_RS17240

11. Acetylornithine transaminase (ACOTA), EC 2.6.1.11
   N2-Acetyl-L-ornithine + 2-Oxoglutarate <-> N-Acetyl-L-glutamate 5-semialdehyde + L-Glutamate  (cytosol)
   Genes: Y7U_RS09160 or argD

12. N-acetylornithine deacetylase (NACODA)
   N-Acetyl-L-glutamate 5-semialdehyde + H2O -> Acetate + L-Glutamate 5-semialdehyde  (cytosol)
   Genes: Y7U_RS17245

13. L-glutamate 5-semialdehyde dehydratase (spontaneous) (G5SADs)
   L-Glutamate 5-semialdehyde -> 1-Pyrroline-5-carboxylate + H2O + H+  (cytosol)
   Genes: none (spontaneous)

14. 1-pyrroline-5-carboxylate dehydrogenase (P5CD), EC 1.5.1.12, 1.2.1.88
   1-Pyrroline-5-carboxylate + 2 H2O + NAD+ -> L-Glutamate + H+ + NADH  (cytosol)
   Genes: putA

15. Glutamate 5-kinase (GLU5K), EC 2.7.2.11
   ATP + L-Glutamate -> ADP + L-Glutamate 5-phosphate  (cytosol)
   Genes: Y7U_RS01235

16. Glutamate-5-semialdehyde dehydrogenase (G5SD), EC 1.2.1.41
   L-Glutamate 5-phosphate + H+ + NADPH -> L-Glutamate 5-semialdehyde + NADP+ + Phosphate  (cytosol)
   Genes: Y7U_RS01240

17. 2-keto-4-methylthiobutyrate transamination (UNK3), EC 2.6.1.57, 2.6.1.5
   2-keto-4-methylthiobutyrate + L-Glutamate -> 2-Oxoglutarate + L-Methionine  (cytosol)

18. 4-aminobutyrate transaminase (ABTA), EC 2.6.1.19
   4-Aminobutanoate + 2-Oxoglutarate -> L-Glutamate + Succinic semialdehyde  (cytosol)
   Genes: Y7U_RS13845 or Y7U_RS06835

19. Gamma-hydroxybutyrate dehydrogenase (NADH) (GHBDHx), EC 1.1.1.61
   H+ + NADH + Succinic semialdehyde <-> Gamma-hydroxybutyrate + NAD+  (cytosol)
   Genes: Y7U_RS17645

20. Succinate-semialdehyde dehydrogenase (NAD) (SSALx), EC 1.2.1.16, 1.2.1.24
   H2O + NAD+ + Succinic semialdehyde -> 2 H+ + NADH + Succinate  (cytosol)
   Genes: Y7U_RS08010

21. Succinate-semialdehyde dehydrogenase (NADP) (SSALy), EC 1.2.1.79, 1.2.1.16
   H2O + NADP+ + Succinic semialdehyde -> 2 H+ + NADPH + Succinate  (cytosol)
   Genes: gabD or Y7U_RS08010

22. Putrescine Transaminase (PTRCTA), EC 2.6.1.29, 2.6.1.82
   2-Oxoglutarate + Putrescine -> 4-Aminobutanal + L-Glutamate  (cytosol)
   Genes: Y7U_RS15945

23. Aminobutyraldehyde dehydrogenase (ABUTD), EC 1.2.1.19, 1.2.1.3, 1.2.1.-
   4-Aminobutanal + H2O + NAD+ -> 4-Aminobutanoate + 2 H+ + NADH  (cytosol)
   Genes: Y7U_RS07595

24. Pyrroline-5-carboxylate reductase (P5CR), EC 1.5.1.2
   1-Pyrroline-5-carboxylate + 2 H+ + NADPH -> NADP+ + L-Proline  (cytosol)
   Genes: Y7U_RS01990

25. Proline dehydrogenase (PROD2), EC 1.5.-.-, 1.5.99.8
   FAD + L-Proline -> 1-Pyrroline-5-carboxylate + FADH2 + H+  (cytosol)
   Genes: putA

26. Succinylglutamic semialdehyde dehydrogenase (SGSAD), EC 1.2.1.71
   H2O + NAD+ + N2-Succinyl-L-glutamate 5-semialdehyde -> 2 H+ + NADH + N2-Succinyl-L-glutamate  (cytosol)
   Genes: astD

27. Succinylglutamate desuccinylase (SGDS), EC 3.5.1.96
   H2O + N2-Succinyl-L-glutamate -> L-Glutamate + Succinate  (cytosol)
   Genes: Y7U_RS09140

28. Arginine decarboxylase (ARGDC), EC 4.1.1.19
   L-Arginine + H+ -> Agmatine + CO2  (cytosol)
   Genes: Y7U_RS21410

29. Agmatinase (AGMT), EC 3.5.3.11
   Agmatine + H2O -> Putrescine + Urea  (cytosol)
   Genes: Y7U_RS15240

30. Spermidine synthase (SPMS), EC 2.5.1.16
   S-Adenosylmethioninamine + Putrescine -> 5-Methylthioadenosine + H+ + Spermidine  (cytosol)
   Genes: Y7U_RS00615

31. Methylthioadenosine nucleosidase (MTAN), EC 3.2.2.9, 3.2.2.16
   5-Methylthioadenosine + H2O -> 5-Methylthio-D-ribose + Adenine  (cytosol)
   Genes: Y7U_RS00810

32. 5-methylthioribose kinase (MTRK), EC 2.7.1.100
   5-Methylthio-D-ribose + ATP -> 5-Methylthio-5-deoxy-D-ribose 1-phosphate + ADP + H+  (cytosol)

33. 5-methylthioribose-1-phosphate isomerase (MTRI), EC 5.3.1.23
   5-Methylthio-5-deoxy-D-ribose 1-phosphate <-> 5-Methylthio-5-deoxy-D-ribulose 1-phosphate  (cytosol)

34. 5-Methylthio-5-deoxy-D-ribulose 1-phosphate dehydratase (MDRPD), EC 4.2.1.109
   5-Methylthio-5-deoxy-D-ribulose 1-phosphate -> 2,3-diketo-5-methylthio-1-phosphopentane + H2O  (cytosol)

35. 2,3-diketo-5-methylthio-1-phosphopentane degradation reaction (DKMPPD)
   2,3-diketo-5-methylthio-1-phosphopentane + H2O + O2 -> 2-keto-4-methylthiobutyrate + Formate + 2 H+ + Phosphate  (cytosol)

36. 2,3-diketo-5-methylthio-1-phosphopentane degradation reaction (DKMPPD3)
   2,3-diketo-5-methylthio-1-phosphopentane + 3 H2O + 2 NAD+ -> 2-keto-4-methylthiobutyrate + Formate + 4 H+ + 2 NADH + Phosphate  (cytosol)

37. Glutathionylspermidine synthetase (GSPMDS), EC 6.3.1.8, 6.3.1.9
   ATP + Reduced glutathione + Spermidine -> ADP + Glutathionylspermidine + H+ + Phosphate  (cytosol)
   Genes: Y7U_RS15505

38. Glutathionylspermidine amidase (GSPMDA), EC 3.5.1.-, 3.5.1.78
   Glutathionylspermidine + H2O -> Reduced glutathione + Spermidine  (cytosol)
   Genes: Y7U_RS15505

39. Spermidine acetyltransferase (SPMDAT1), EC 2.3.1.57
   Acetyl-CoA + Spermidine -> N1-Acetylspermidine + CoA + H+  (cytosol)
   Genes: Y7U_RS08305

40. Spermidine acetyltransferase (N8) (SPMDAT2), EC 2.6.1.29, 2.3.1.57
   Acetyl-CoA + Spermidine -> CoA + H+ + N8-Acetylspermidine  (cytosol)
   Genes: Y7U_RS08305

41. Ornithine Decarboxylase (ORNDC), EC 4.1.1.17
   H+ + Ornithine -> CO2 + Putrescine  (cytosol)
   Genes: Y7U_RS15385 or Y7U_RS03590

42. Adenosylmethionine decarboxylase (ADMDC), EC 4.1.1.50
   S-Adenosyl-L-methionine + H+ -> S-Adenosylmethioninamine + CO2  (cytosol)
   Genes: Y7U_RS00610

43. Aminopropylcadaverine synthase (APCS), EC 2.5.1.16
   1,5-Diaminopentane + S-Adenosylmethioninamine -> 5-Methylthioadenosine + H+ + N-3-aminopropyl-1,5-diaminopentane  (cytosol)
   Genes: Y7U_RS00615

44. Aminopeptidase (pro-gly) (AMPTASEPG)
   H2O + L-Prolinylglycine -> Glycine + L-Proline  (cytosol)
   Genes: Y7U_RS22145 or Y7U_RS01210 or Y7U_RS13155 or pepN

45. Arginine decarboxylase (ARGDCpp), EC 4.1.1.19
   L-Arginine + H+ -> Agmatine + CO2  (periplasm)
   Genes: Y7U_RS15245

46. Carbamoyl-phosphate synthase (glutamine-hydrolysing) (CBPS), EC 6.3.5.5
   2 ATP + L-Glutamine + H2O + Bicarbonate -> 2 ADP + Carbamoyl phosphate + L-Glutamate + 2 H+ + Phosphate  (cytosol)
   Genes: Y7U_RS00165 and carB